L-valine biosynthesis in Salinibacter ruber (strain DSM 13855 / M31)

Class: Amino-acid biosynthesis

Sub-pathway: L-valine from pyruvate
Step 2 of 4: Ketol-acid reductoisomerase (NADP(+)), gene ilvC (SRU_2147), UniProt Q2S0M9, EC 1.1.1.86
  (2R)-2,3-dihydroxy-3-methylbutanoate + NADP(+) = (2S)-2-acetolactate + NADPH + H(+) [RHEA:22068]
  (2R,3R)-2,3-dihydroxy-3-methylpentanoate + NADP(+) = (S)-2-ethyl-2-hydroxy-3-oxobutanoate + NADPH + H(+) [RHEA:13493]
  Cofactors: Mg(2+)
  Evidence for the pathway: by sequence model
